References for The Chemogenetic Ion Channel (CIC) Family (TC 1.D.330)
============================================================

Iguchi, Y., R. Benton, and K. Kobayashi. (2025). A chemogenetic technology using insect Ionotropic Receptors to stimulate target cell populations in the mammalian brain. Neurosci Res 214: 56-61.
Keifer, O., K. Kambara, A. Lau, S. Makinson, and D. Bertrand. (2020). Chemogenetics a robust approach to pharmacology and gene therapy. Biochem Pharmacol 175: 113889.
Kolesov, D.V., E.L. Sokolinskaya, K.A. Lukyanov, and A.M. Bogdanov. (2021). Molecular Tools for Targeted Control of Nerve Cell Electrical Activity. Part I. Acta Naturae 13: 52-64.
Ozawa, A. and H. Arakawa. (2021). Chemogenetics drives paradigm change in the investigation of behavioral circuits and neural mechanisms underlying drug action. Behav Brain Res 406: 113234.